XPO6 (Homo sapiens): relations recorded in Comparative Toxicogenomics Database
Pathway Commons computed the links between genes from records about chemicals. Many just mean that two genes share a chemical or a treatment in the cited papers.

XPO6 has its expression controlled by INS [PMID 28628672].
XPO6 is affected by (-)-epigallocatechin 3-gallate [PMID 22079256]; 17beta-estradiol [PMID 23019147, 31614463]; 2,3,7,8-tetrachlorodibenzodioxine [PMID 22903824, 34747641]; 2-methylcholine [PMID 21179406]; 3-isobutyl-1-methyl-7H-xanthine [PMID 28628672]; 4,4'-sulfonyldiphenol [PMID 28628672]; N(alpha)-methyl-L-tryptophan [PMID 31054353]; Selenium [PMID 19244175]; Vitamin E [PMID 19244175]; acrolein [PMID 32699268]; all-trans-retinoic acid [PMID 18614847]; alpha-pinene [PMID 32699268]; benzo[a]pyrene [PMID 27901495]; benzo[a]pyrene diol epoxide I [PMID 19150397]; bisphenol A [PMID 28628672, 31601247]; bisphenol F [PMID 28628672]; caffeine [PMID 35688186]; cisplatin [PMID 27594783]; cyclosporin A [PMID 20106945, 25562108]; cylindrospermopsin [PMID 24921660]; dexamethasone [PMID 28628672]; dicrotophos [PMID 28302478]; folic acid [PMID 21867686]; fulvestrant [PMID 31601247]; indometacin [PMID 28628672].
XPO6 is affected by ivermectin [PMID 32959892]; methylparaben [PMID 31745603]; nickel atom [PMID 25583101]; ozone [PMID 32699268, 35430440]; potassium chromate [PMID 22079256]; quercetin [PMID 35688186]; sunitinib [PMID 31533062]; urethane [PMID 28818685]; valproic acid [PMID 23179753]; volatile organic compound [PMID 32699268]; zoledronic acid [PMID 28871336].